L-homocysteine biosynthesis

Organism: Saccharomyces cerevisiae S288C
Source: YeastPathways SGD 22.5

Identifier: PWY-5344
Pathway class: Other Amino Acid Biosynthesis
Part of: superpathway of methionine biosynthesis; superpathway of threonine and methionine biosynthesis; superpathway of sulfur amino acid biosynthesis (Saccharomyces cerevisiae)
Linked pathways: L-homocysteine -> S-adenosyl-L-methionine cycle II -> cysteine biosynthesis from homocysteine -> homocysteine and cysteine interconversion -> methionine biosynthesis; hydrogen sulfide -> sulfate assimilation pathway; L-homoserine -> L-homoserine biosynthesis

Steps:
1. L-homoserine + acetyl-CoA <=> O-acetyl-L-homoserine + coenzyme A (EC 2.3.1.31; HOMOSERINE-O-ACETYLTRANSFERASE-RXN)
   enzyme: homoserine O-acetyltransferase, encoded by MET2 (YNL277W); inhibited by O-phospho-L-homoserine, penicillamine, S-adenosyl-L-methionine, L-cysteine, O-acetyl-L-serine, O-succinyl-L-homoserine, S-adenosyl-L-homocysteine, L-homocysteine, O-acetyl-L-homoserine; evidence: experimental, PMID 3301801. Note: Homoserine O-acetyltransferase catalyzes the synthesis of O-acetylhomoserine, a prerequisite for the formation of homocysteine. [PMID 9409150, 3301801]  The enzyme showed substrate specificity for L-homoserine. D-Homoserine, L-serine, D-serine, L-threonine, and L-hydroxyproline at 10 mM did not serve as substrates. Succinyl-CoA was not a substrate. No inhibition was found by carbonyl reagents, metal ions, or nucleotides tested. [PMID 3301801]
2. O-acetyl-L-homoserine + hydrogen sulfide <=> H+ + L-homocysteine + acetate (EC 2.5.1.49; ACETYLHOMOSER-CYS-RXN)
   enzyme: O-acetylhomoserine sulfhydrylase, encoded by MET17 (YLR303W); cofactors: pyridoxal 5'-phosphate; inhibited by L-homoserine (competitive), L-penicillamine, phenylhydrazine, L-methionine (competitive), O-succinyl-L-homoserine (competitive), semicarbazide, hydroxylamine; Km O-acetyl-L-homoserine 8700 µM; evidence: experimental, PMID 7765825. Note: This is the last committed step of the sulfate assimilation pathway. O-Acetylhomoserine sulfhydrylase catalyzes the incorporation of sulfide into a carbon chain. The enzyme also has O-acetylserine sulfhydrylase activity. [PMID 9409150, 3309562, 795807, 795806]

Genes (2): MET2, MET17
